A KEGG ortholog group

## Functional classification
KEGG Orthology (KO) > Brite Hierarchies > Protein families: signaling and cellular processes > Exosome
KEGG Orthology (KO) > Brite Hierarchies > RNA family > Non-coding RNAs
Exosome > Exosomal RNA > Exosomal RNA of saliva
Non-coding RNAs > Other eukaryotic RNA > Micro RNA

Name of this ortholog: microRNA 760
KEGG ortholog K17141
Symbol: MIR760

## Genes in model organisms
Homo sapiens (human): MIR760

## References
Wang Q et al. Plasma miR-601 and miR-760 are novel biomarkers for the early detection of colorectal cancer. PLoS One 7:e44398 (2012) PMID:22970209
